jinfukang (part 13 of 14)
Homo sapiens, Comparative Toxicogenomics Database, MeSH C544151

- [Cisplatin co-treated with jinfukang] results in decreased expression of SULT2B1 mRNA (PMID 27392435)
- [Cisplatin co-treated with jinfukang] results in increased expression of SUMF2 mRNA (PMID 27392435)
- [Cisplatin co-treated with jinfukang] results in decreased expression of SUPT3H mRNA (PMID 27392435)
- [Cisplatin co-treated with jinfukang] results in decreased expression of SUSD1 mRNA (PMID 27392435)
- [Cisplatin co-treated with jinfukang] results in increased expression of SUSD2 mRNA (PMID 27392435)
- [Cisplatin co-treated with jinfukang] results in increased expression of SUSD6 mRNA (PMID 27392435)
- [Cisplatin co-treated with jinfukang] results in decreased expression of SVEP1 mRNA (PMID 27392435)
- [Cisplatin co-treated with jinfukang] results in increased expression of SYCE1L mRNA (PMID 27392435)
- [Cisplatin co-treated with jinfukang] results in decreased expression of SYDE2 mRNA (PMID 27392435)
- [Cisplatin co-treated with jinfukang] results in increased expression of SYK mRNA (PMID 27392435)
- [Cisplatin co-treated with jinfukang] results in decreased expression of SYNE1 mRNA (PMID 27392435)
- [Cisplatin co-treated with jinfukang] results in increased expression of SYNE2 mRNA (PMID 27392435)
- [Cisplatin co-treated with jinfukang] results in decreased expression of SYNE4 mRNA (PMID 27392435)
- [Cisplatin co-treated with jinfukang] results in decreased expression of SYNJ1 mRNA (PMID 27392435)
- [Cisplatin co-treated with jinfukang] results in increased expression of SYNM mRNA (PMID 27392435)
- [Cisplatin co-treated with jinfukang] results in decreased expression of SYNPO mRNA (PMID 27392435)
- [Cisplatin co-treated with jinfukang] results in decreased expression of SYP mRNA (PMID 27392435)
- [Cisplatin co-treated with jinfukang] results in decreased expression of SYT1 mRNA (PMID 27392435)
- [Cisplatin co-treated with jinfukang] results in increased expression of SYT13 mRNA (PMID 27392435)
- [Cisplatin co-treated with jinfukang] results in increased expression of SYT17 mRNA (PMID 27392435)
- [Cisplatin co-treated with jinfukang] results in increased expression of SYT8 mRNA (PMID 27392435)
- [Cisplatin co-treated with jinfukang] results in increased expression of SYTL1 mRNA (PMID 27392435)
- [Cisplatin co-treated with jinfukang] results in decreased expression of TAF1A mRNA (PMID 27392435)
- [Cisplatin co-treated with jinfukang] results in decreased expression of TAF1D mRNA (PMID 27392435)
- [Cisplatin co-treated with jinfukang] results in decreased expression of TAF2 mRNA (PMID 27392435)
- [Cisplatin co-treated with jinfukang] results in decreased expression of TAF4B mRNA (PMID 27392435)
- [Cisplatin co-treated with jinfukang] results in decreased expression of TAFA5 mRNA (PMID 27392435)
- [Cisplatin co-treated with jinfukang] results in decreased expression of TAGLN mRNA (PMID 27392435)
- [Cisplatin co-treated with jinfukang] results in decreased expression of TAGLN2 mRNA (PMID 27392435)
- [Cisplatin co-treated with jinfukang] results in increased expression of TALDO1 mRNA (PMID 27392435)
- [Cisplatin co-treated with jinfukang] results in decreased expression of TANC2 mRNA (PMID 27392435)
- [Cisplatin co-treated with jinfukang] results in increased expression of TAP1 mRNA (PMID 27392435)
- [Cisplatin co-treated with jinfukang] results in decreased expression of TAPT1 mRNA (PMID 27392435)
- [Cisplatin co-treated with jinfukang] results in increased expression of TARBP1 mRNA (PMID 27392435)
- [Cisplatin co-treated with jinfukang] results in decreased expression of TARS3 mRNA (PMID 27392435)
- [Cisplatin co-treated with jinfukang] results in decreased expression of TAS1R3 mRNA (PMID 27392435)
- [Cisplatin co-treated with jinfukang] results in decreased expression of TAS2R10 mRNA (PMID 27392435)
- [Cisplatin co-treated with jinfukang] results in decreased expression of TAS2R14 mRNA (PMID 27392435)
- [Cisplatin co-treated with jinfukang] results in increased expression of TAS2R31 mRNA (PMID 27392435)
- [Cisplatin co-treated with jinfukang] results in increased expression of TATDN3 mRNA (PMID 27392435)
- [Cisplatin co-treated with jinfukang] results in increased expression of TAX1BP3 mRNA (PMID 27392435)
- [Cisplatin co-treated with jinfukang] results in increased expression of TBC1D10A mRNA (PMID 27392435)
- [Cisplatin co-treated with jinfukang] results in increased expression of TBC1D14 mRNA (PMID 27392435)
- [Cisplatin co-treated with jinfukang] results in increased expression of TBC1D17 mRNA (PMID 27392435)
- [Cisplatin co-treated with jinfukang] results in decreased expression of TBC1D19 mRNA (PMID 27392435)
- [Cisplatin co-treated with jinfukang] results in increased expression of TBC1D2 mRNA (PMID 27392435)
- [Cisplatin co-treated with jinfukang] results in decreased expression of TBC1D22B mRNA (PMID 27392435)
- [Cisplatin co-treated with jinfukang] results in increased expression of TBC1D31 mRNA (PMID 27392435)
- [Cisplatin co-treated with jinfukang] results in increased expression of TBC1D4 mRNA (PMID 27392435)
- [Cisplatin co-treated with jinfukang] results in increased expression of TBC1D8 mRNA (PMID 27392435)
- [Cisplatin co-treated with jinfukang] results in increased expression of TBX15 mRNA (PMID 27392435)
- [Cisplatin co-treated with jinfukang] results in decreased expression of TBX19 mRNA (PMID 27392435)
- Cisplatin promotes the reaction [jinfukang results in decreased expression of TBX20 mRNA] (PMID 27392435)
- jinfukang promotes the reaction [Cisplatin results in decreased expression of TBX20 mRNA] (PMID 27392435)
- [Cisplatin co-treated with jinfukang] results in increased expression of TCEA2 mRNA (PMID 27392435)
- [Cisplatin co-treated with jinfukang] results in increased expression of TCEA3 mRNA (PMID 27392435)
- [Cisplatin co-treated with jinfukang] results in increased expression of TCEAL8 mRNA (PMID 27392435)
- [Cisplatin co-treated with jinfukang] results in decreased expression of TCERG1 mRNA (PMID 27392435)
- [Cisplatin co-treated with jinfukang] results in decreased expression of TCF12 mRNA (PMID 27392435)
- [Cisplatin co-treated with jinfukang] results in decreased expression of TCF4 mRNA (PMID 27392435)
- [Cisplatin co-treated with jinfukang] results in decreased expression of TCF7L1 mRNA (PMID 27392435)
- [Cisplatin co-treated with jinfukang] results in decreased expression of TCF7L2 mRNA (PMID 27392435)
- Cisplatin promotes the reaction [jinfukang results in decreased expression of TCF7L2 mRNA] (PMID 27392435)
- jinfukang promotes the reaction [Cisplatin results in decreased expression of TCF7L2 mRNA] (PMID 27392435)
- [Cisplatin co-treated with jinfukang] results in decreased expression of TCIM mRNA (PMID 27392435)
- [Cisplatin co-treated with jinfukang] results in increased expression of TCIRG1 mRNA (PMID 27392435)
- [Cisplatin co-treated with jinfukang] results in increased expression of TCN2 mRNA (PMID 27392435)
- [Cisplatin co-treated with jinfukang] results in increased expression of TCP11L2 mRNA (PMID 27392435)
- [Cisplatin co-treated with jinfukang] results in decreased expression of TCTN2 mRNA (PMID 27392435)
- [Cisplatin co-treated with jinfukang] results in decreased expression of TEAD1 mRNA (PMID 27392435)
- [Cisplatin co-treated with jinfukang] results in increased expression of TEAD3 mRNA (PMID 27392435)
- [Cisplatin co-treated with jinfukang] results in decreased expression of TEAD4 mRNA (PMID 27392435)
- [Cisplatin co-treated with jinfukang] results in increased expression of TEDC2 mRNA (PMID 27392435)
- [Cisplatin co-treated with jinfukang] results in decreased expression of TENM3 mRNA (PMID 27392435)
- [Cisplatin co-treated with jinfukang] results in decreased expression of TENT5B mRNA (PMID 27392435)
- [Cisplatin co-treated with jinfukang] results in decreased expression of TES mRNA (PMID 27392435)
- [Cisplatin co-treated with jinfukang] results in decreased expression of TESC mRNA (PMID 27392435)
- [Cisplatin co-treated with jinfukang] results in decreased expression of TET2 mRNA (PMID 27392435)
- [Cisplatin co-treated with jinfukang] results in decreased expression of TET3 mRNA (PMID 27392435)
- [Cisplatin co-treated with jinfukang] results in increased expression of TEX101 mRNA (PMID 27392435)
- [Cisplatin co-treated with jinfukang] results in decreased expression of TEX22 mRNA (PMID 27392435)
- [Cisplatin co-treated with jinfukang] results in increased expression of TEX264 mRNA (PMID 27392435)
- [Cisplatin co-treated with jinfukang] results in increased expression of TEX9 mRNA (PMID 27392435)
- [Cisplatin co-treated with jinfukang] results in decreased expression of TFAP2A-AS1 mRNA (PMID 27392435)
- [Cisplatin co-treated with jinfukang] results in decreased expression of TFAP2E mRNA (PMID 27392435)
- [Cisplatin co-treated with jinfukang] results in decreased expression of TFB2M mRNA (PMID 27392435)
- [Cisplatin co-treated with jinfukang] results in decreased expression of TFPI mRNA (PMID 27392435)
- [Cisplatin co-treated with jinfukang] results in decreased expression of TFPI2 mRNA (PMID 27392435)
- [Cisplatin co-treated with jinfukang] results in increased expression of TFRC mRNA (PMID 27392435)
- [Cisplatin co-treated with jinfukang] results in decreased expression of TG mRNA (PMID 27392435)
- [Cisplatin co-treated with jinfukang] results in decreased expression of TGFB1I1 mRNA (PMID 27392435)
- [Cisplatin co-treated with jinfukang] results in decreased expression of TGFB2 mRNA (PMID 27392435)
- Cisplatin promotes the reaction [jinfukang results in decreased expression of TGFBR1 mRNA] (PMID 27392435)
- jinfukang promotes the reaction [Cisplatin results in decreased expression of TGFBR1 mRNA] (PMID 27392435)
- [Cisplatin co-treated with jinfukang] results in increased expression of TGM1 mRNA (PMID 27392435)
- [Cisplatin co-treated with jinfukang] results in decreased expression of THADA mRNA (PMID 27392435)
- [Cisplatin co-treated with jinfukang] results in decreased expression of THAP2 mRNA (PMID 27392435)
- [Cisplatin co-treated with jinfukang] results in increased expression of THAP7 mRNA (PMID 27392435)
- [Cisplatin co-treated with jinfukang] results in increased expression of THAP7-AS1 mRNA (PMID 27392435)
- [Cisplatin co-treated with jinfukang] results in increased expression of THAP8 mRNA (PMID 27392435)
- Cisplatin promotes the reaction [jinfukang results in decreased expression of THBS1 mRNA] (PMID 27392435)
- jinfukang promotes the reaction [Cisplatin results in decreased expression of THBS1 mRNA] (PMID 27392435)
- [Cisplatin co-treated with jinfukang] results in increased expression of THBS3 mRNA (PMID 27392435)
- [Cisplatin co-treated with jinfukang] results in increased expression of THEM6 mRNA (PMID 27392435)
- [Cisplatin co-treated with jinfukang] results in decreased expression of THG1L mRNA (PMID 27392435)
- [Cisplatin co-treated with jinfukang] results in decreased expression of THOC6 mRNA (PMID 27392435)
- [Cisplatin co-treated with jinfukang] results in decreased expression of THRB mRNA (PMID 27392435)
- [Cisplatin co-treated with jinfukang] results in increased expression of THSD1 mRNA (PMID 27392435)
- [Cisplatin co-treated with jinfukang] results in increased expression of THUMPD3-AS1 mRNA (PMID 27392435)
- [Cisplatin co-treated with jinfukang] results in increased expression of THYN1 mRNA (PMID 27392435)
- [Cisplatin co-treated with jinfukang] results in decreased expression of TIAM2 mRNA (PMID 27392435)
- [Cisplatin co-treated with jinfukang] results in decreased expression of TICAM2 mRNA (PMID 27392435)
- [Cisplatin co-treated with jinfukang] results in increased expression of TIGD3 mRNA (PMID 27392435)
- [Cisplatin co-treated with jinfukang] results in decreased expression of TIGD4 mRNA (PMID 27392435)
- [Cisplatin co-treated with jinfukang] results in decreased expression of TIMD4 mRNA (PMID 27392435)
- [Cisplatin co-treated with jinfukang] results in increased expression of TIMELESS mRNA (PMID 27392435)
- [Cisplatin co-treated with jinfukang] results in increased expression of TIMP4 mRNA (PMID 27392435)
- [Cisplatin co-treated with jinfukang] results in increased expression of TINCR mRNA (PMID 27392435)
- [Cisplatin co-treated with jinfukang] results in decreased expression of TJP1 mRNA (PMID 27392435)
- [Cisplatin co-treated with jinfukang] results in decreased expression of TJP2 mRNA (PMID 27392435)
- [Cisplatin co-treated with jinfukang] results in increased expression of TJP3 mRNA (PMID 27392435)
- [Cisplatin co-treated with jinfukang] results in increased expression of TKFC mRNA (PMID 27392435)
- [Cisplatin co-treated with jinfukang] results in increased expression of TKT mRNA (PMID 27392435)
- [Cisplatin co-treated with jinfukang] results in increased expression of TLCD1 mRNA (PMID 27392435)
- [Cisplatin co-treated with jinfukang] results in decreased expression of TLE1 mRNA (PMID 27392435)
- [Cisplatin co-treated with jinfukang] results in decreased expression of TLE3 mRNA (PMID 27392435)
- [Cisplatin co-treated with jinfukang] results in increased expression of TLE6 mRNA (PMID 27392435)
- [Cisplatin co-treated with jinfukang] results in decreased expression of TLN2 mRNA (PMID 27392435)
- [Cisplatin co-treated with jinfukang] results in increased expression of TLR3 mRNA (PMID 27392435)
- [Cisplatin co-treated with jinfukang] results in increased expression of TM4SF19 mRNA (PMID 27392435)
- [Cisplatin co-treated with jinfukang] results in increased expression of TM4SF20 mRNA (PMID 27392435)
- [Cisplatin co-treated with jinfukang] results in increased expression of TM7SF2 mRNA (PMID 27392435)
- [Cisplatin co-treated with jinfukang] results in increased expression of TM7SF3 mRNA (PMID 27392435)
- [Cisplatin co-treated with jinfukang] results in increased expression of TMCC1-DT mRNA (PMID 27392435)
- [Cisplatin co-treated with jinfukang] results in increased expression of TMCO6 mRNA (PMID 27392435)
- [Cisplatin co-treated with jinfukang] results in decreased expression of TMED7-TICAM2 mRNA (PMID 27392435)
- [Cisplatin co-treated with jinfukang] results in increased expression of TMEM107 mRNA (PMID 27392435)
- [Cisplatin co-treated with jinfukang] results in increased expression of TMEM120A mRNA (PMID 27392435)
- [Cisplatin co-treated with jinfukang] results in increased expression of TMEM120B mRNA (PMID 27392435)
- [Cisplatin co-treated with jinfukang] results in increased expression of TMEM129 mRNA (PMID 27392435)
- [Cisplatin co-treated with jinfukang] results in decreased expression of TMEM131L mRNA (PMID 27392435)
- [Cisplatin co-treated with jinfukang] results in increased expression of TMEM141 mRNA (PMID 27392435)
- [Cisplatin co-treated with jinfukang] results in increased expression of TMEM143 mRNA (PMID 27392435)
- [Cisplatin co-treated with jinfukang] results in increased expression of TMEM145 mRNA (PMID 27392435)
- [Cisplatin co-treated with jinfukang] results in increased expression of TMEM150A mRNA (PMID 27392435)
- [Cisplatin co-treated with jinfukang] results in increased expression of TMEM151A mRNA (PMID 27392435)
- [Cisplatin co-treated with jinfukang] results in increased expression of TMEM160 mRNA (PMID 27392435)
- [Cisplatin co-treated with jinfukang] results in increased expression of TMEM161A mRNA (PMID 27392435)
- [Cisplatin co-treated with jinfukang] results in decreased expression of TMEM184A mRNA (PMID 27392435)
- [Cisplatin co-treated with jinfukang] results in increased expression of TMEM198B mRNA (PMID 27392435)
- [Cisplatin co-treated with jinfukang] results in decreased expression of TMEM217 mRNA (PMID 27392435)
- [Cisplatin co-treated with jinfukang] results in increased expression of TMEM234 mRNA (PMID 27392435)
- [Cisplatin co-treated with jinfukang] results in increased expression of TMEM237 mRNA (PMID 27392435)
- [Cisplatin co-treated with jinfukang] results in increased expression of TMEM243 mRNA (PMID 27392435)
- [Cisplatin co-treated with jinfukang] results in increased expression of TMEM253 mRNA (PMID 27392435)
- [Cisplatin co-treated with jinfukang] results in decreased expression of TMEM254-AS1 mRNA (PMID 27392435)
- [Cisplatin co-treated with jinfukang] results in increased expression of TMEM256 mRNA (PMID 27392435)
- [Cisplatin co-treated with jinfukang] results in increased expression of TMEM256-PLSCR3 mRNA (PMID 27392435)
- [Cisplatin co-treated with jinfukang] results in decreased expression of TMEM266 mRNA (PMID 27392435)
- [Cisplatin co-treated with jinfukang] results in decreased expression of TMEM269 mRNA (PMID 27392435)
- [Cisplatin co-treated with jinfukang] results in decreased expression of TMEM39B mRNA (PMID 27392435)
- [Cisplatin co-treated with jinfukang] results in increased expression of TMEM40 mRNA (PMID 27392435)
- [Cisplatin co-treated with jinfukang] results in decreased expression of TMEM45A mRNA (PMID 27392435)
- [Cisplatin co-treated with jinfukang] results in increased expression of TMEM52 mRNA (PMID 27392435)
- [Cisplatin co-treated with jinfukang] results in increased expression of TMEM53 mRNA (PMID 27392435)
- [Cisplatin co-treated with jinfukang] results in increased expression of TMEM63A mRNA (PMID 27392435)
- [Cisplatin co-treated with jinfukang] results in increased expression of TMEM63B mRNA (PMID 27392435)
- [Cisplatin co-treated with jinfukang] results in increased expression of TMEM74B mRNA (PMID 27392435)
- [Cisplatin co-treated with jinfukang] results in increased expression of TMEM80 mRNA (PMID 27392435)
- [Cisplatin co-treated with jinfukang] results in decreased expression of TMEM88 mRNA (PMID 27392435)
- [Cisplatin co-treated with jinfukang] results in increased expression of TMEM8B mRNA (PMID 27392435)
- [Cisplatin co-treated with jinfukang] results in increased expression of TMEM92 mRNA (PMID 27392435)
- [Cisplatin co-treated with jinfukang] results in increased expression of TMOD2 mRNA (PMID 27392435)
- [Cisplatin co-treated with jinfukang] results in increased expression of TMPRSS7 mRNA (PMID 27392435)
- [Cisplatin co-treated with jinfukang] results in increased expression of TMT1A mRNA (PMID 27392435)
- [Cisplatin co-treated with jinfukang] results in increased expression of TMT1B mRNA (PMID 27392435)
- [Cisplatin co-treated with jinfukang] results in decreased expression of TMTC2 mRNA (PMID 27392435)
- [Cisplatin co-treated with jinfukang] results in decreased expression of TNC mRNA (PMID 27392435)
- [Cisplatin co-treated with jinfukang] results in decreased expression of TNFAIP6 mRNA (PMID 27392435)
- [Cisplatin co-treated with jinfukang] results in decreased expression of TNFRSF10C mRNA (PMID 27392435)
- Cisplatin promotes the reaction [jinfukang results in decreased expression of TNFRSF12A mRNA] (PMID 27392435)
- jinfukang promotes the reaction [Cisplatin results in decreased expression of TNFRSF12A mRNA] (PMID 27392435)
- Cisplatin promotes the reaction [jinfukang results in increased expression of TNFRSF14 mRNA] (PMID 27392435)
- jinfukang promotes the reaction [Cisplatin results in increased expression of TNFRSF14 mRNA] (PMID 27392435)
- Cisplatin promotes the reaction [jinfukang results in decreased expression of TNFRSF19 mRNA] (PMID 27392435)
- jinfukang promotes the reaction [Cisplatin results in decreased expression of TNFRSF19 mRNA] (PMID 27392435)
- Cisplatin promotes the reaction [jinfukang results in increased expression of TNFRSF25 mRNA] (PMID 27392435)
- jinfukang promotes the reaction [Cisplatin results in increased expression of TNFRSF25 mRNA] (PMID 27392435)
- [Cisplatin co-treated with jinfukang] results in decreased expression of TNFRSF9 mRNA (PMID 27392435)
- [Cisplatin co-treated with jinfukang] results in increased expression of TNFSF15 mRNA (PMID 27392435)
- Cisplatin promotes the reaction [jinfukang results in increased expression of TNFSF9 mRNA] (PMID 27392435)
- jinfukang promotes the reaction [Cisplatin results in increased expression of TNFSF9 mRNA] (PMID 27392435)
- [Cisplatin co-treated with jinfukang] results in decreased expression of TNIK mRNA (PMID 27392435)
- [Cisplatin co-treated with jinfukang] results in decreased expression of TNNC2 mRNA (PMID 27392435)
- [Cisplatin co-treated with jinfukang] results in increased expression of TNNI2 mRNA (PMID 27392435)
- [Cisplatin co-treated with jinfukang] results in increased expression of TNNI3 mRNA (PMID 27392435)
- [Cisplatin co-treated with jinfukang] results in decreased expression of TNRC6C mRNA (PMID 27392435)
- [Cisplatin co-treated with jinfukang] results in decreased expression of TNS1 mRNA (PMID 27392435)
- [Cisplatin co-treated with jinfukang] results in increased expression of TNS2 mRNA (PMID 27392435)
- [Cisplatin co-treated with jinfukang] results in increased expression of TNS4 mRNA (PMID 27392435)
- [Cisplatin co-treated with jinfukang] results in increased expression of TOB1-AS1 mRNA (PMID 27392435)
- [Cisplatin co-treated with jinfukang] results in decreased expression of TOMM40 mRNA (PMID 27392435)
- [Cisplatin co-treated with jinfukang] results in increased expression of TOP1MT mRNA (PMID 27392435)
- [Cisplatin co-treated with jinfukang] results in increased expression of TOR1A mRNA (PMID 27392435)
- [Cisplatin co-treated with jinfukang] results in increased expression of TOR2A mRNA (PMID 27392435)
- [Cisplatin co-treated with jinfukang] results in increased expression of TOR3A mRNA (PMID 27392435)
- [Cisplatin co-treated with jinfukang] results in decreased expression of TOX3 mRNA (PMID 27392435)
- [Cisplatin co-treated with jinfukang] results in increased expression of TP53I11 mRNA (PMID 27392435)
- [Cisplatin co-treated with jinfukang] results in increased expression of TP53I13 mRNA (PMID 27392435)
- Cisplatin promotes the reaction [jinfukang results in increased expression of TP53I3 mRNA] (PMID 27392435)
- jinfukang promotes the reaction [Cisplatin results in increased expression of TP53I3 mRNA] (PMID 27392435)
- [Cisplatin co-treated with jinfukang] results in increased expression of TP53INP1 mRNA (PMID 27392435)
- [Cisplatin co-treated with jinfukang] results in increased expression of TP53TG1 mRNA (PMID 27392435)
- [Cisplatin co-treated with jinfukang] results in decreased expression of TP63 mRNA (PMID 27392435)
- [Cisplatin co-treated with jinfukang] results in increased expression of TPCN1 mRNA (PMID 27392435)
- [Cisplatin co-treated with jinfukang] results in increased expression of TPCN2 mRNA (PMID 27392435)
- [Cisplatin co-treated with jinfukang] results in increased expression of TPGS1 mRNA (PMID 27392435)
- [Cisplatin co-treated with jinfukang] results in decreased expression of TPK1 mRNA (PMID 27392435)
- [Cisplatin co-treated with jinfukang] results in decreased expression of TPM1 mRNA (PMID 27392435)
- [Cisplatin co-treated with jinfukang] results in decreased expression of TPM2 mRNA (PMID 27392435)
- [Cisplatin co-treated with jinfukang] results in decreased expression of TPM4 mRNA (PMID 27392435)
- [Cisplatin co-treated with jinfukang] results in decreased expression of TPPP3 mRNA (PMID 27392435)
- [Cisplatin co-treated with jinfukang] results in decreased expression of TPRKB mRNA (PMID 27392435)
- [Cisplatin co-treated with jinfukang] results in increased expression of TPRN mRNA (PMID 27392435)
- [Cisplatin co-treated with jinfukang] results in decreased expression of TPT1-AS1 mRNA (PMID 27392435)
- [Cisplatin co-treated with jinfukang] results in increased expression of TPTE2P5 mRNA (PMID 27392435)
- [Cisplatin co-treated with jinfukang] results in decreased expression of TRA2A mRNA (PMID 27392435)
- [Cisplatin co-treated with jinfukang] results in decreased expression of TRA2B mRNA (PMID 27392435)
- [Cisplatin co-treated with jinfukang] results in increased expression of TRABD mRNA (PMID 27392435)
- [Cisplatin co-treated with jinfukang] results in increased expression of TRADD mRNA (PMID 27392435)
- [Cisplatin co-treated with jinfukang] results in decreased expression of TRAF1 mRNA (PMID 27392435)
- Cisplatin promotes the reaction [jinfukang results in decreased expression of TRAF2 mRNA] (PMID 27392435)
- jinfukang promotes the reaction [Cisplatin results in decreased expression of TRAF2 mRNA] (PMID 27392435)
- [Cisplatin co-treated with jinfukang] results in increased expression of TRAF4 mRNA (PMID 27392435)
- Cisplatin promotes the reaction [jinfukang results in increased expression of TRAF7 mRNA] (PMID 27392435)
- jinfukang promotes the reaction [Cisplatin results in increased expression of TRAF7 mRNA] (PMID 27392435)
- [Cisplatin co-treated with jinfukang] results in increased expression of TRAK1 mRNA (PMID 27392435)
- [Cisplatin co-treated with jinfukang] results in increased expression of TRAK2 mRNA (PMID 27392435)
- [Cisplatin co-treated with jinfukang] results in decreased expression of TRAM1 mRNA (PMID 27392435)
- [Cisplatin co-treated with jinfukang] results in increased expression of TRANK1 mRNA (PMID 27392435)
- [Cisplatin co-treated with jinfukang] results in decreased expression of TRAPPC2B mRNA (PMID 27392435)
- [Cisplatin co-treated with jinfukang] results in increased expression of TRAPPC6A mRNA (PMID 27392435)
- [Cisplatin co-treated with jinfukang] results in increased expression of TRERF1 mRNA (PMID 27392435)
- [Cisplatin co-treated with jinfukang] results in increased expression of TREX1 mRNA (PMID 27392435)
- [Cisplatin co-treated with jinfukang] results in decreased expression of TRIB1 mRNA (PMID 27392435)
- [Cisplatin co-treated with jinfukang] results in increased expression of TRIM17 mRNA (PMID 27392435)
- [Cisplatin co-treated with jinfukang] results in increased expression of TRIM22 mRNA (PMID 27392435)
- [Cisplatin co-treated with jinfukang] results in increased expression of TRIM26 mRNA (PMID 27392435)
- [Cisplatin co-treated with jinfukang] results in increased expression of TRIM3 mRNA (PMID 27392435)
- [Cisplatin co-treated with jinfukang] results in increased expression of TRIM31 mRNA (PMID 27392435)
- [Cisplatin co-treated with jinfukang] results in increased expression of TRIM35 mRNA (PMID 27392435)
- [Cisplatin co-treated with jinfukang] results in decreased expression of TRIM36 mRNA (PMID 27392435)
- [Cisplatin co-treated with jinfukang] results in increased expression of TRIM45 mRNA (PMID 27392435)
- [Cisplatin co-treated with jinfukang] results in decreased expression of TRIM61 mRNA (PMID 27392435)
- [Cisplatin co-treated with jinfukang] results in increased expression of TRIM65 mRNA (PMID 27392435)
- [Cisplatin co-treated with jinfukang] results in increased expression of TRIM6-TRIM34 mRNA (PMID 27392435)
- [Cisplatin co-treated with jinfukang] results in increased expression of TRIM8 mRNA (PMID 27392435)
- Cisplatin promotes the reaction [jinfukang results in decreased expression of TRIO mRNA] (PMID 27392435)
- jinfukang promotes the reaction [Cisplatin results in decreased expression of TRIO mRNA] (PMID 27392435)
- [Cisplatin co-treated with jinfukang] results in increased expression of TRIOBP mRNA (PMID 27392435)
- [Cisplatin co-treated with jinfukang] results in decreased expression of TRMT10A mRNA (PMID 27392435)
- [Cisplatin co-treated with jinfukang] results in decreased expression of TRMT13 mRNA (PMID 27392435)
- [Cisplatin co-treated with jinfukang] results in increased expression of TRMT2A mRNA (PMID 27392435)
- [Cisplatin co-treated with jinfukang] results in increased expression of TRPT1 mRNA (PMID 27392435)
- [Cisplatin co-treated with jinfukang] results in decreased expression of TSC22D1 mRNA (PMID 27392435)
- [Cisplatin co-treated with jinfukang] results in decreased expression of TSC22D1-AS1 mRNA (PMID 27392435)
- [Cisplatin co-treated with jinfukang] results in decreased expression of TSC22D2 mRNA (PMID 27392435)
- [Cisplatin co-treated with jinfukang] results in decreased expression of TSHZ3 mRNA (PMID 27392435)
- [Cisplatin co-treated with jinfukang] results in increased expression of TSKU mRNA (PMID 27392435)
- [Cisplatin co-treated with jinfukang] results in increased expression of TSPAN1 mRNA (PMID 27392435)
- [Cisplatin co-treated with jinfukang] results in increased expression of TSPAN10 mRNA (PMID 27392435)
- [Cisplatin co-treated with jinfukang] results in decreased expression of TSPAN13 mRNA (PMID 27392435)
